An enzyme

Name of this enzyme: Transferred to
EC 3.1.4.30
